D-methionine:pyruvate aminotransferase
KEGG reaction R03001

Equation:
D-Methionine + Pyruvate <=> 4-Methylthio-2-oxobutanoic acid + L-Alanine

Compounds:
- Pyruvate (C00022, C3H4O3)
- L-Alanine (C00041, C3H7NO2)
- D-Methionine (C00855, C5H11NO2S)
- 4-Methylthio-2-oxobutanoic acid (C01180, C5H8O3S)

Substrate-product pairs:
- D-Methionine / 4-Methylthio-2-oxobutanoic acid (RC00006)
- Pyruvate / L-Alanine (RC00008)

Pathways:
- D-Amino acid metabolism (map00470)
- Metabolic pathways (map01100)

Enzymes:
- D-methionine---pyruvate transaminase (EC 2.6.1.41)

Cross-references:
- RHEA: 23839
